MNXR164728: reaction in the MetaNetX namespace

Reaction: a 3-amino-5-hydroxybenzoyl-[naphthomycin PKS] (MNXM1089666) + malonyl-CoA (MNXM1106093) + 2 (S)-methylmalonyl-CoA (MNXM1107904) + 4 H(+) (MNXM1) + NADPH (MNXM738702) = a tetraketide-[naphthomycin PKS] (MNXM1089842) + 3 CO2 (MNXM13) + NADP(+) (MNXM5) + 3 CoA (MNXM727276)
Mass and charge balanced.
Compounds:
- a 3-amino-5-hydroxybenzoyl-[naphthomycin PKS] (MNXM1089666; metacycM:Amino-Hydroxybenzoyl-Naphthomycin-PKS), C21H30N4O10PS*2, charge -1, SMILES [*]N[C@@H](COP(=O)([O-])OCC(C)(C)[C@@H](O)C(=O)NCCC(=O)NCCSC(=O)C1=CC(O)=CC(N)=C1)C([*])=O
- malonyl-CoA (MNXM1106093; chebi:57384), C24H33N7O19P3S, charge -5, SMILES CC(C)(COP(=O)([O-])OP(=O)([O-])OC[C@H]1O[C@@H](N2C=NC3=C2N=CN=C3N)[C@H](O)[C@@H]1OP(=O)([O-])[O-])[C@@H](O)C(=O)NCCC(=O)NCCSC(=O)CC(=O)[O-]
- (S)-methylmalonyl-CoA (MNXM1107904; chebi:57327), C25H35N7O19P3S, charge -5, SMILES C[C@@H](C(=O)[O-])C(=O)SCCNC(=O)CCNC(=O)[C@H](O)C(C)(C)COP(=O)([O-])OP(=O)([O-])OC[C@H]1O[C@@H](N2C=NC3=C2N=CN=C3N)[C@H](O)[C@@H]1OP(=O)([O-])[O-]
- H(+) (MNXM1; mnx:PROTON), H, charge 1, SMILES [H+]
- NADPH (MNXM738702; chebi:57783), C21H26N7O17P3, charge -4, SMILES NC(=O)C1=CN([C@@H]2O[C@H](COP(=O)([O-])OP(=O)([O-])OC[C@H]3O[C@@H](N4C=NC5=C4N=CN=C5N)[C@H](OP(=O)([O-])[O-])[C@@H]3O)[C@@H](O)[C@H]2O)C=CC1
- a tetraketide-[naphthomycin PKS] (MNXM1089842; metacycM:Tetraketide-Naphthomycin-PKS), C29H42N4O13PS*2, charge -1, SMILES [*]N[C@@H](COP(=O)([O-])OCC(C)(C)[C@@H](O)C(=O)NCCC(=O)NCCSC(=O)C(C)C(=O)CC(=O)C(C)C(O)C1=CC(O)=CC(N)=C1)C([*])=O
- CO2 (MNXM13; chebi:16526), CO2, charge 0, SMILES O=C=O
- NADP(+) (MNXM5; chebi:58349), C21H25N7O17P3, charge -3, SMILES NC(=O)C1=CC=C[N+]([C@@H]2O[C@H](COP(=O)([O-])OP(=O)([O-])OC[C@H]3O[C@@H](N4C=NC5=C4N=CN=C5N)[C@H](OP(=O)([O-])[O-])[C@@H]3O)[C@@H](O)[C@H]2O)=C1
- CoA (MNXM727276; chebi:57287), C21H32N7O16P3S, charge -4, SMILES CC(C)(COP(=O)([O-])OP(=O)([O-])OC[C@H]1O[C@@H](N2C=NC3=C2N=CN=C3N)[C@H](O)[C@@H]1OP(=O)([O-])[O-])[C@@H](O)C(=O)NCCC(=O)NCCS
EC numbers: 2.3.1

The same reaction in each source database:
- MetaCyc RXN-20308: a 3-amino-5-hydroxybenzoyl-[naphthomycin PKS] + 2 (S)-methylmalonyl-CoA + malonyl-CoA + NADPH + 4 H+ => a tetraketide-[naphthomycin PKS] + 3 coenzyme A + NADP+ + 3 CO2
